KPNB1: innate immunity interactions
Curated in InnateDB. Organism: Homo sapiens.

ADRB2 physically associates with KPNB1 (physical association). coimmunoprecipitation, epithelial cell, embryonic kidney cell line, PMID 23798571
EEB physically associates with KPNB1 (physical association). anti bait coimmunoprecipitation, epithelial cell, prostate gland, PMID 24457600
GRK5 physically associates with KPNB1 (physical association). pull down, epithelial cell, breast adenocarcinoma cell line, PMID 22952844